ZFP41: innate immunity interactions
Curated in InnateDB. Organism: Homo sapiens.

- ZFP41 interacts with AGRN (physical association). anti tag coimmunoprecipitation, epithelial cell, embryonic kidney cell line, PMID 26186194
- ZFP41 interacts with AKAP1 (physical association). anti tag coimmunoprecipitation, epithelial cell, embryonic kidney cell line, PMID 26186194
- ZFP41 interacts with ARIH1 (physical association). anti tag coimmunoprecipitation, epithelial cell, embryonic kidney cell line, PMID 26186194
- ZFP41 interacts with ARIH2 (physical association). anti tag coimmunoprecipitation, epithelial cell, embryonic kidney cell line, PMID 26186194
- ZFP41 interacts with C18orf25 (physical association). anti tag coimmunoprecipitation, epithelial cell, embryonic kidney cell line, PMID 26186194
- ZFP41 interacts with CNRIP1 (physical association). anti tag coimmunoprecipitation, epithelial cell, embryonic kidney cell line, PMID 26186194
- ZFP41 interacts with CRELD2 (physical association). anti tag coimmunoprecipitation, epithelial cell, embryonic kidney cell line, PMID 26186194
- ZFP41 interacts with FBLN1 (physical association). anti tag coimmunoprecipitation, epithelial cell, embryonic kidney cell line, PMID 26186194
- ZFP41 interacts with FBN1 (physical association). anti tag coimmunoprecipitation, epithelial cell, embryonic kidney cell line, PMID 26186194
- ZFP41 interacts with FBN2 (physical association). anti tag coimmunoprecipitation, epithelial cell, embryonic kidney cell line, PMID 26186194
- ZFP41 interacts with FRAS1 (physical association). anti tag coimmunoprecipitation, epithelial cell, embryonic kidney cell line, PMID 26186194
- ZFP41 interacts with GRN (physical association). anti tag coimmunoprecipitation, epithelial cell, embryonic kidney cell line, PMID 26186194
- ZFP41 interacts with GYG1 (physical association). anti tag coimmunoprecipitation, epithelial cell, embryonic kidney cell line, PMID 26186194
- ZFP41 interacts with GYS1 (physical association). anti tag coimmunoprecipitation, epithelial cell, embryonic kidney cell line, PMID 26186194
- ZFP41 interacts with KBTBD6 (physical association). anti tag coimmunoprecipitation, epithelial cell, embryonic kidney cell line, PMID 26186194
- ZFP41 interacts with KBTBD7 (physical association). anti tag coimmunoprecipitation, epithelial cell, embryonic kidney cell line, PMID 26186194
- ZFP41 interacts with LDLR (physical association). anti tag coimmunoprecipitation, epithelial cell, embryonic kidney cell line, PMID 26186194
- ZFP41 interacts with LIMA1 (physical association). anti tag coimmunoprecipitation, epithelial cell, embryonic kidney cell line, PMID 26186194
- ZFP41 interacts with LRP1 (physical association). anti tag coimmunoprecipitation, epithelial cell, embryonic kidney cell line, PMID 26186194
- ZFP41 interacts with LRP1B (physical association). anti tag coimmunoprecipitation, epithelial cell, embryonic kidney cell line, PMID 26186194
- ZFP41 interacts with LRP2 (physical association). anti tag coimmunoprecipitation, epithelial cell, embryonic kidney cell line, PMID 26186194
- ZFP41 interacts with LRP4 (physical association). anti tag coimmunoprecipitation, epithelial cell, embryonic kidney cell line, PMID 26186194
- ZFP41 interacts with LTBP1 (physical association). anti tag coimmunoprecipitation, epithelial cell, embryonic kidney cell line, PMID 26186194
- ZFP41 interacts with LTBP4 (physical association). anti tag coimmunoprecipitation, epithelial cell, embryonic kidney cell line, PMID 26186194
- ZFP41 interacts with MPRIP (physical association). anti tag coimmunoprecipitation, epithelial cell, embryonic kidney cell line, PMID 26186194
- ZFP41 interacts with MRTO4 (physical association). anti tag coimmunoprecipitation, epithelial cell, embryonic kidney cell line, PMID 26186194
- ZFP41 interacts with NDUFA2 (physical association). anti tag coimmunoprecipitation, epithelial cell, embryonic kidney cell line, PMID 26186194
- ZFP41 interacts with NELL2 (physical association). anti tag coimmunoprecipitation, epithelial cell, embryonic kidney cell line, PMID 26186194
- ZFP41 interacts with NOTCH2 (physical association). anti tag coimmunoprecipitation, epithelial cell, embryonic kidney cell line, PMID 26186194
- ZFP41 interacts with NOTCH3 (physical association). anti tag coimmunoprecipitation, epithelial cell, embryonic kidney cell line, PMID 26186194
- ZFP41 interacts with PPP1R10 (physical association). anti tag coimmunoprecipitation, epithelial cell, embryonic kidney cell line, PMID 26186194
- ZFP41 interacts with PRRC2C (physical association). anti tag coimmunoprecipitation, epithelial cell, embryonic kidney cell line, PMID 26186194
- ZFP41 interacts with PYGB (physical association). anti tag coimmunoprecipitation, epithelial cell, embryonic kidney cell line, PMID 26186194
- ZFP41 interacts with PYGL (physical association). anti tag coimmunoprecipitation, epithelial cell, embryonic kidney cell line, PMID 26186194
- ZFP41 interacts with RAD18 (physical association). anti tag coimmunoprecipitation, epithelial cell, embryonic kidney cell line, PMID 26186194
- ZFP41 interacts with RAI14 (physical association). anti tag coimmunoprecipitation, epithelial cell, embryonic kidney cell line, PMID 26186194
- ZFP41 interacts with SAFB (physical association). anti tag coimmunoprecipitation, epithelial cell, embryonic kidney cell line, PMID 26186194
- ZFP41 interacts with SAFB2 (physical association). anti tag coimmunoprecipitation, epithelial cell, embryonic kidney cell line, PMID 26186194
- ZFP41 interacts with SETD7 (physical association). anti tag coimmunoprecipitation, epithelial cell, embryonic kidney cell line, PMID 26186194
- ZFP41 interacts with SF1 (physical association). anti tag coimmunoprecipitation, epithelial cell, embryonic kidney cell line, PMID 26186194
- ZFP41 interacts with SORL1 (physical association). anti tag coimmunoprecipitation, epithelial cell, embryonic kidney cell line, PMID 26186194
- ZFP41 interacts with UBE2O (physical association). anti tag coimmunoprecipitation, epithelial cell, embryonic kidney cell line, PMID 26186194
- ZFP41 interacts with ZC3H4 (physical association). anti tag coimmunoprecipitation, epithelial cell, embryonic kidney cell line, PMID 26186194